Candidate Homo sapiens genes, from OCR of the figure and alias matching: FGF23, FGFR1, EGR1, CYP24A1, CYP27B1, TRPV5
Candidate Mus musculus genes, from OCR of the figure and alias matching: Fgf23, Fgfr1, Egr1, Cyp24a1, Cyp27b1, Trpv5, Apk

Caption: FGF23 signaling in the kidney. In kidney proximal tubules, circulating FGF23 binds to FGFR1-Klotho complexes at the basolateral membrane, and activates the MAPK signaling cascade involving ERK1/2. This signaling leads to the internalization and degradation of NPT2A/C and the decrease of urinary phosphate reabsorption promoting phosphate wasting. In the proximal tubule, FGF23 signaling induces downstream mechanisms which suppress the transcription of the vitamin D 1α-hydroxylase (CYP27B1) and increases the transcription of the vitamin D 24-hydroxylase (CYP24A1); both events work in concert to limit the conversion of 25D to 1,25D as well as degrading 1,25D into inactive metabolites. In the kidney distal tubule, circulating FGF23 binds to the FGFR-Klotho receptor complex at the basolateral membrane, and activates the MAPK/pERK/EGR1 pathway as well as cascade signaling for ERK1/2, SGK1, and the WNK4 complex via their phosphorylation. Activation of WNK signaling increases the expression of TRPV5 and NCC at the apical membrane promoting the reabsorption of calcium and sodium, respectively.
Paper: Osteocytic FGF23 and Its Kidney Function. Rafiou Agoro, et al. Front Endocrinol (Lausanne). 2020;11:592. PMC7485387, F3
Pathway figure: FGF23 signaling in the kidney
